Organism: Streptococcus gordonii (strain Challis / ATCC 35105 / BCRC 15272 / CH1 / DL1 / V288)

Member: Fructose-1,6-bisphosphatase class 3, gene fbp (SGO_0813), UniProt A8AWF2, EC 3.1.3.11
  beta-D-fructose 1,6-bisphosphate + H2O = beta-D-fructose 6-phosphate + phosphate [RHEA:11064]
  Cofactors: Mn(2+)
  Evidence for the pathway: by sequence model
Member: Glucose-6-phosphate isomerase, gene pgi (SGO_0154), UniProt A8AUL5, EC 5.3.1.9
  alpha-D-glucose 6-phosphate = beta-D-fructose 6-phosphate [RHEA:11816]
  Location: Cytoplasm
  Evidence for the pathway: by sequence model
Member: Triosephosphate isomerase, gene tpiA (SGO_0762), UniProt A8AWA1, EC 5.3.1.1
  D-glyceraldehyde 3-phosphate = dihydroxyacetone phosphate [RHEA:18585]
  Location: Cytoplasm
  Evidence for the pathway: by sequence model

Pathway: gluconeogenesis (carbohydrate biosynthesis) in Streptococcus gordonii (strain Challis / ATCC 35105 / BCRC 15272 / CH1 / DL1 / V288).
